Comprehensive analysis of DNA methylation and gene expression profiles in gestational diabetes mellitus
Comprehensive analysis of DNA methylation and gene expression profiles in gestational diabetes mellitus. Jing He, et al. Medicine (Baltimore). 2021 Jul 2;100(26):e26497. PMC8257864, F7

The miRNA–mRNA-KEGG pathway network. The blue triangle represents the Hypermethylated-downregulated gene, the red triangle represents the Hypomethylated-upregulated gene, the yellow circle represents the miRNAs directly related to GDM, and the yellow square represents the KEGG signaling pathway directly related to GDM. GDM = gestational diabetes mellitus, KEGG = Kyoto Encyclopedia of Genes and Genomes.

Candidate Homo sapiens genes, from OCR of the figure and alias matching: HSD17B12, SERPINE1, MAP4K3, PPP1R15B, ME1, DPYD, GMPR, BCKDHB, SOD2, DUSP5, PLOD2, PAK2
